Pathway: L-proline biosynthesis
Organism: Psychromonas ingrahamii (strain DSM 17664 / CCUG 51855 / 37)

Class: Amino-acid biosynthesis

Sub-pathway: L-glutamate 5-semialdehyde from L-glutamate
Step 2 of 2: Gamma-glutamyl phosphate reductase, gene proA (Ping_2952), UniProt A1SYT9, EC 1.2.1.41
  L-glutamate 5-semialdehyde + phosphate + NADP(+) = L-glutamyl 5-phosphate + NADPH + H(+) [RHEA:19541]
  Location: Cytoplasm
  Evidence for the pathway: by sequence model
